DENND4A (DENN/MADD domain containing 4A)
Signalling relations curated in SPIKE. Organism: Homo sapiens.

- Downstream: DENND4A inhibits (-) BRD7 by transcription regulation [Liu 2008, PMID 19111069]
- Interacts with: YWHAQ (Y2H) [PMID 17145710, 17353931]; YWHAZ [PMID 15161933]; YWHAG (Y2H) [PMID 15324660, 17145710, 17353931]; YWHAB (Y2H) [PMID 15324660, 17145710, 17353931]